EREG (Homo sapiens): relations recorded in Comparative Toxicogenomics Database
This database curates links between chemicals and genes. Its gene-to-gene pairs are inferred by rule, often only because both genes are linked to the same chemical, so the cited papers may not show a direct effect.

EREG changes the state of AKT1 [PMID 1374684, 1381348, 2466336, 2833705, 7543144, 7624799 and 116 more]; JUN [PMID 27117977]; MAPK1 [PMID 34036453]; MAPK3 [PMID 34036453]; STAT3 [PMID 34036453].
EREG controls expression of ATG5 [PMID 27117977]; CFTR [PMID 27117977]; CYP1A1 [PMID 23625689]; SOX9 [PMID 34036453]; TWIST2 [PMID 34036453].
EREG has its expression controlled by AHR [PMID 20064835]; CGA; FSHB; IL1B [PMID 23625689]; LHB; TGFB1 [PMID 30165855].
EREG has its state changed by ABCC2 [PMID 29681089, 29703138]; AGTR1 [PMID 26599707, 29703138]; APP [PMID 29703138, 33971107]; BICD1 [PMID 29703138, 31846791]; CAT [PMID 29703138, 30477822]; CDH13 [PMID 29703138, 30476760]; CYP1A1 [PMID 29627601, 29681089, 29703138]; CYP1A2 [PMID 29681089, 29703138]; CYP2B6 [PMID 29681089, 29703138]; CYP2C19 [PMID 29681089, 29703138]; CYP2D6 [PMID 29681089, 29703138]; GEMIN4 [PMID 29703138]; GRB14 [PMID 27281273, 29703138]; GSTP1 [PMID 22228263, 24117884, 29703138, 30477822]; IL1F10 [PMID 29703138, 31846791]; IL1RN [PMID 29703138, 31846791]; IL6 [PMID 25133672, 26911440, 29703138]; KCNQ1 [PMID 27281273, 29703138]; MIR149 [PMID 29703138, 34331613]; NAT2 [PMID 29681089, 29703138]; PRKAA2 [PMID 29703138, 29753072]; PSEN1 [PMID 29703138, 33971107]; PTPRD [PMID 27281273, 29703138]; SLCO1B1 [PMID 29681089, 29703138]; SLCO1B3 [PMID 29681089, 29703138].
EREG has its state changed by SOD2 [PMID 29703138, 30477822]; TAB2 [PMID 29703138]; TRPV1 [PMID 26599707, 29703138]; UBE2E2 [PMID 27281273, 29703138]; VPS26A [PMID 27281273, 29703138]; XPC [PMID 26655675, 29703138].
EREG is affected by 1,8-Dinitropyrene [PMID 21887816]; 1-nitropyrene [PMID 21887816]; 15-acetyldeoxynivalenol [PMID 23792671]; 17beta-estradiol [PMID 20106945, 21632981, 30165855]; 2,3,7,8-tetrachlorodibenzodioxine [PMID 16192470, 16704738, 16929009, 16962184, 18691609, 19770486 and 16 more]; 3,3',4,4',5-pentachlorobiphenyl [PMID 35618242]; 3,3',5-triiodo-L-thyronine [PMID 32816093]; 3-Nitrobenzanthrone [PMID 34036453]; 4-aminosalicylic acid [PMID 32816093]; 5-fluorouracil [PMID 16510598]; Arsenic [PMID 24675094, 32525701]; CGP 52608 [PMID 28238834]; CH-223191 [PMID 23625689]; Chorionic gonadotropin [PMID 26923738]; Delta(9)-tetrahydrocannabinol [PMID 29691375]; Didecyldimethylammonium [PMID 32763356]; Iproniazid [PMID 32816093]; Manganese [PMID 17175027]; N(alpha)-methyl-L-tryptophan [PMID 31054353]; N-Nitrosopyrrolidine [PMID 32234424]; N-[2-(4-bromocinnamylamino)ethyl]isoquinoline-5-sulfonamide [PMID 16888076]; O-methyleugenol [PMID 32234424]; Phenoxybenzamine [PMID 32816093]; S-(1,2-dichlorovinyl)-L-cysteine [PMID 35811015]; T-2 toxin [PMID 30951242].
EREG is affected by Trihexyphenidyl [PMID 32816093]; U0126 [PMID 16888076]; acetylsalicylic acid [PMID 32816093]; acrolein [PMID 32699268]; aflatoxin B1 [PMID 20106945, 22100608, 32234424]; aldehyde [PMID 25014914]; all-trans-retinoic acid [PMID 16470170]; alpha-pinene [PMID 32699268]; alpidem [PMID 32816093]; amodiaquine [PMID 32816093]; amphotericin B [PMID 28534445]; aristolochic acid A [PMID 33212167]; arsenite(3-) [PMID 19716837]; atrazine [PMID 26923738, 28859905]; batimastat [PMID 27117977]; benzo[a]pyrene [PMID 15894712, 19181443, 19770486, 20064835, 20106945, 20713471 and 7 more]; biperiden [PMID 32816093]; bisphenol A [PMID 24066056, 28505145, 29275510, 31601247]; bromfenac [PMID 32816093]; butanal [PMID 26079696]; cannabidiol [PMID 36519830]; cisplatin [PMID 27392435]; clavulanic acid [PMID 32816093]; colforsin daropate hydrochloride [PMID 15313392, 15474502, 15967414, 20378682]; crocidolite asbestos [PMID 18687144, 19446018, 24160326].
EREG is affected by cycloheximide [PMID 15228094]; cyclosporin A [PMID 20106945, 21632981, 25562108]; dexamethasone [PMID 16144938]; diallyl trisulfide [PMID 34995734]; dibutyl phthalate [PMID 28104404]; diclofenac [PMID 32816093]; dioxygen [PMID 22535156]; diphenhydramine [PMID 32816093]; disodium selenite [PMID 24383545]; doxorubicin [PMID 29803840]; entacapone [PMID 32816093]; esmolol [PMID 32816093]; etodolac [PMID 32816093]; etoposide [PMID 15228094]; fexofenadine [PMID 32816093]; fludrocortisone [PMID 32816093]; flutamide [PMID 32816093]; hydrogen peroxide [PMID 20044591]; hydroquinone [PMID 31256213]; irinotecan [PMID 18927307]; isoprenaline [PMID 32816093]; ketoconazole [PMID 32816093]; ketorolac tromethamine [PMID 32816093]; lipopolysaccharide [PMID 35811015]; lumiracoxib [PMID 32816093].
EREG is affected by manganese(II) chloride [PMID 17175027]; mebendazole [PMID 32816093]; methotrexate [PMID 21678067]; methylarsonous acid [PMID 19716837, 20375083]; methylisothiazolinone [PMID 31629900]; methylmercury chloride [PMID 28001369]; metronidazole [PMID 32816093]; minoxidil [PMID 32816093]; monobenzyl phthalate [PMID 29089286]; nefazodone [PMID 32816093]; nevirapine [PMID 32816093]; nickel atom [PMID 23195993]; nimesulide [PMID 16888076, 32816093]; ochratoxin A [PMID 16843263, 17311002, 18039657, 18413839, 22046346, 23220880 and 10 more]; ozone [PMID 32699268]; paracetamol [PMID 29067470]; penbutolol [PMID 32816093]; pentanal [PMID 26079696]; perfluorononanoic acid [PMID 32588087]; phenobarbital [PMID 19159669]; phentolamine [PMID 32816093]; pioglitazone [PMID 32816093]; pirprofen [PMID 32816093]; polychlorobiphenyl [PMID 21334430]; potassium bromate [PMID 30008028].
EREG is affected by potassium chromate [PMID 22714537]; primaquine [PMID 32816093]; procyclidine [PMID 32816093]; propanal [PMID 26079696]; prostaglandin E2 [PMID 16888076, 18444251]; protein kinase inhibitor [PMID 28003376]; protriptyline [PMID 32816093]; quercetin [PMID 21632981]; silicon dioxide [PMID 25895662, 28425640]; sodium arsenite [PMID 16014739, 24431212, 29301061]; tienilic acid [PMID 32816093]; tolcapone [PMID 32816093]; trazodone [PMID 32816093]; triadimefon [PMID 26705709]; triphenyl phosphate [PMID 35776891]; triprolidine [PMID 32816093]; troglitazone [PMID 19140230, 32816093]; valproic acid [PMID 30008028, 32816093]; volatile organic compound [PMID 32699268]; zafirlukast [PMID 32816093].
EREG is in a complex with RORA.